Possible Homo sapiens genes, matched automatically to the figure's text: G6PD, GSR, BAX, SDHC, SDHD, SDHA

Caption: Underlying mechanisms of LND-mediated antitumor activity. (1) LND inhibits the lactate export and the uptake of pyruvate into mitochondria by the inhibition of proton-linked monocarboxylate transporter (MCT) and mitochondrial pyruvate carrier (MPC), respectively. (2) LND inhibits complexes I and II by interfering with ubiquinone reduction, leading to ATP depletion and ROS production. (3) LND affects the mitochondrial permeability transition (PT) pore which is under the control of the members of the Bcl-2 family. (4) LND inhibits glycolysis through the inhibition of hexokinase II (HK-II), thereby reducing the levels of NADPH and glutathione (GSH) in part by the inhibition of the pentose phosphate pathway (PPP) flux.
Paper: The Potential of Lonidamine in Combination with Chemotherapy and Physical Therapy in Cancer Treatment. Yaxin Huang, et al. Cancers (Basel). 2020 Nov;12(11):3332. PMC7696079, F2
Pathway figure: Underlying mechanisms of LND-mediated antitumor activity
